# mirabegron
Type: synthetic organic, approved drug

Targets:
- β1-adrenoceptor [ADRB1] (agonist; pEC50 4.9-6.2; human; PMID 17293563, 32813332, 37656760)
- β2-adrenoceptor [ADRB2] (agonist; pEC50 5.0-6.2; human; PMID 17293563, 32813332, 37656760)
- β2-adrenoceptor [Adrb2] (agonist; pEC50 5.0; rat; PMID 32813332)
- β3-adrenoceptor [Adrb3] (agonist; pEC50 5.0-7.7; rat; PMID 32813332, 23239087)
- β3-adrenoceptor [ADRB3] (agonist, selective; pEC50 7.6-8.9; human; PMID 17293563, 35693456, 32813332, 23239087, 37656760)
- β3-adrenoceptor [Adrb3] (agonist; pEC50 7.3; mouse; PMID 32813332)